Reaction: H2O + Benzyloxycarbonyl-Phe-Gly-Leu-Ala <-> Leu-Ala + Benzyloxycarbonyl-Phe-Gly (SABIO-RK)
MetaNetX Reaction: MNXR132395

Bacillus thermoproteolyticus: thermolysin (EC 3.4.24.27), npr (P00800). Source: Thermolysin: kinetic study with oligopeptides (PMID 4993757).
  H2O + Benzyloxycarbonyl-Phe-Gly-Leu-Ala => Benzyloxycarbonyl-Phe-Gly + Leu-Ala; rate law Michaelis-Menten; pH 7, 40 °C; concentration(unknown compound) 0.0004 mg/ml, kcat/Km(Benzyloxycarbonyl-Phe-Gly-Leu-Ala) 4.905e+05 M^-1 s^-1, concentration(Benzyloxycarbonyl-Phe-Gly-Leu-Ala) 0 to 0.025 M, Km(Benzyloxycarbonyl-Phe-Gly-Leu-Ala) 0.00091 M, kcat 446.4 s^-1